Organism: Hahella chejuensis (strain KCTC 2396)

Sub-pathway: UDP from UMP (UMPK route)
Step 1 of 1: Uridylate kinase, gene pyrH (HCH_05251), UniProt Q2SBP9, EC 2.7.4.22
  UMP + ATP = UDP + ADP [RHEA:24400]
  Regulation: Inhibited by UTP.
  Location: Cytoplasm
  Function: Catalyzes the reversible phosphorylation of UMP to UDP.
  Evidence for the pathway: by sequence model

Sub-pathway: CTP from UDP
Step 2 of 2: CTP synthase, gene pyrG (HCH_01865), UniProt Q2SKX2, EC 6.3.4.2
  UTP + L-glutamine + ATP + H2O = CTP + L-glutamate + ADP + phosphate + 2 H(+) [RHEA:26426]
  L-glutamine + H2O = L-glutamate + NH4(+) [RHEA:15889]
  UTP + NH4(+) + ATP = CTP + ADP + phosphate + 2 H(+) [RHEA:16597]
  Regulation: Allosterically activated by GTP, when glutamine is the substrate; GTP has no effect on the reaction when ammonia is the substrate. The allosteric effector GTP functions by stabilizing the protein conformation that binds the tetrahedral intermediate(s) formed during glutamine hydrolysis. Inhibited by the product CTP, via allosteric rather than competitive inhibition.
  Function: Catalyzes the ATP-dependent amination of UTP to CTP with either L-glutamine or ammonia as the source of nitrogen. Regulates intracellular CTP levels through interactions with the four ribonucleotide triphosphates.
  Evidence for the pathway: by sequence model

Pathway: CTP biosynthesis via de novo pathway (pyrimidine metabolism) in Hahella chejuensis (strain KCTC 2396).
